Global Assessment of Antrodia cinnamomea-Induced MicroRNA Alterations in Hepatocarcinoma Cells
Global Assessment of Antrodia cinnamomea-Induced MicroRNA Alterations in Hepatocarcinoma Cells. Yen-Ju Chen, et al. PLoS One. 2013;8(12):e82751. PMC3866163, F11

Transcriptomes generated from messenger RNAs of SK-HEP-1 liver cancer cells with or without AcFBE treatment for 2 hours were analyzed and plugged into KEGG database for pathway analysis. Through the process, PI3K/AKT/IKKβ/NFκB and MAPK were identified among the most significantly affected pathways. Upregulated pathway genes are highlighted in red boxes, while downregulated pathway genes highlighted in blue boxes.

Candidate Homo sapiens genes, from OCR of the figure and alias matching: CD22, CD72, SYK, BCR, LYN, BLNK, BTK, GRB2, GC, RASGRP3, BCL10, NEB, CD19
Candidate Mus musculus genes, from OCR of the figure and alias matching: Cd22, Cd72, Syk, Bcr, Lyn, Blnk, Btk, Grb2, Gc, Rasgrp3, ras, Neb, Cd19
